EC 4.2.3.103: ent-isokaurene synthase

Other names: ent-isokaur-15-ene synthase
Class: Lyases (EC 4.-.-.-) > Carbon-oxygen lyases (EC 4.2.-.-) > Acting on phosphates (EC 4.2.3.-)
Reaction catalysed:
- ent-copalyl diphosphate = ent-isokaurene + diphosphate
Rhea reactions: ent-copalyl diphosphate = ent-isokaurene + diphosphate (RHEA:25759)
Comments:
- Two enzymes of the rice sub-species Oryza sativa subsp. indica, OsKSL5 and OsKSL6, produce ent-isokaurene.
- A variant of OsKSL5 from the sub-species Oryza sativa subsp. japonica produces ent-pimara-8(14),15-diene instead (cf. EC 4.2.3.30).
- Formerly EC 4.2.3.n8.
Cofactors recorded on its proteins: Mg(2+) (3)
Pathways recorded on its proteins:
- Secondary metabolite biosynthesis; terpenoid biosynthesis (3)

Swiss-Prot proteins (3 in 3 organisms):
- Oryza sativa subsp. indica (Rice): KSL5 (A4KAG7)
- Oryza sativa subsp. japonica (Rice): KSL6 (A4KAG8)
- Physcomitrium patens (Spreading-leaved earth moss) (Physcomitrella patens): CPS/KS (A5A8G0)
